# 3',5'-nucleoside bisphosphate phosphatase
EC 3.1.3.97
Class: Hydrolases > Acting on ester bonds > Phosphoric-monoester hydrolases
Systematic name: nucleoside-3',5'-bisphosphate 3'-phosphohydrolase

[Reaction]
* nucleoside 3',5'-bisphosphate + H2O = nucleoside 5'-phosphate + phosphate

[Reactions in KEGG]
* Adenosine 3',5'-bisphosphate + H2O <=> AMP + Orthophosphate (R00188)
* Nucleoside 3',5'-bisphosphate + H2O <=> Nucleoside 5'-phosphate + Orthophosphate (R11188)

[Substrates]
* nucleoside 3',5'-bisphosphate; H2O

[Products]
* nucleoside 5'-phosphate; phosphate

[Comment]
* The enzyme, characterized from the bacterium Chromobacterium violaceum, has similar catalytic efficiencies with all the bases. The enzyme has similar activity with ribonucleoside and 2'-deoxyribonucleoside 3',5'-bisphosphates, but shows no activity with nucleoside 2',5'-bisphosphates (cf. EC 3.1.3.7, 3'(2'),5'-bisphosphate nucleotidase).

[Orthologs]
* 3',5'-nucleoside bisphosphate phosphatase (K07053): Arabidopsis AT2G13840; E. coli rnm

[History]
* EC 3.1.3.97 created 2015

[References]
* Cummings JA et al. Prospecting for unannotated enzymes: discovery of a 3',5'-nucleotide bisphosphate phosphatase within the amidohydrolase superfamily. Biochemistry 53:591-600 (2014) PMID:24401123
